3,3'-di-O-methyl-4alpha-mannobiose (cpd38699) in ModelSEED biochemistry

formula C14H26O11, charge 0; SMILES CO[C@@H]1[C@H](O)[C@@H](O[C@H]2[C@H](OC)[C@H](O)[C@@H](O)O[C@@H]2CO)O[C@H](CO)[C@H]1O; InChIKey VHPIGROAJWTJIW-NKTQMSGFSA-N

Synonyms: 3,3'-bis-O-methyl-4alpha-mannobiose; 3-O-methyl-alpha-D-mannopyranosyl-(1->4)-3-O-methyl-alpha-D-mannopyranose; 4-O-(3-O-methyl-alpha-D-mannopyranosyl)-3-O-methyl-alpha-D-mannopyranose

MetaCyc CPD-22678; ChEBI 145745

Consumed in:
- S-Adenosyl-L-methionine + 3,3'-di-O-methyl-4alpha-mannobiose <=> S-Adenosyl-homocysteine + H+ + 1,3,3'-tri-O-methyl-4alpha-mannobiose (rxn55253)
- S-Adenosyl-L-methionine + 3,3'-di-O-methyl-4alpha-mannobiose <=> S-Adenosyl-homocysteine + H+ + 1,3,3'-tri-O-methyl-4alpha-mannobiose (rxn57062)